A vicious cycle of translation dysregulation
Translation dysregulation in neurodegenerative disorders. Daryl A. Bosco. Proc Natl Acad Sci U S A. 2018 Dec 18;115(51):12842-12844. PMC6304993, F1

A vicious cycle of translation dysregulation. Expression of ALS-linked mutant FUS (mFUS) leads to the accumulation of prematurely terminated proteins through a mechanism that has not been fully elucidated but that may involve the sequestration of translation eIFs within cytoplasmic FUS inclusions. Premature translation termination is thought to activate the NMD pathway. Aberrant binding and sequestration of NMD-associated factors by mutant FUS is thought to further exacerbate NMD activation and interfere with autoregulatory features of this pathway. The blue line represents an mRNA transcript that is being translated into protein (linked hexagons). The mRNA has a 5’ cap (denoted by black star) and poly-A tail. AAA, poly-A tail; P, phosphorylation; Ub, ubiquitination.

Candidate Homo sapiens genes, from OCR of the figure and alias matching: UPF3B, UPF1, SPTBN1, APP, AAAS, AAA1
